# S-adenosyl-L-methionine:3,5,7,3',4'-pentahydroxyfavone 3-O-methyltransferase
KEGG reaction R02157

Equation
S-Adenosyl-L-methionine + Quercetin <=> S-Adenosyl-L-homocysteine + 3-O-Methylquercetin

Compounds
- S-Adenosyl-L-methionine (C00019, C15H22N6O5S)
- S-Adenosyl-L-homocysteine (C00021, C14H20N6O5S)
- Quercetin (C00389, C15H10O7)
- 3-O-Methylquercetin (C04443, C16H12O7)

Substrate-product pairs
- S-Adenosyl-L-methionine / S-Adenosyl-L-homocysteine (RC00003)
- Quercetin / 3-O-Methylquercetin (RC00392)

Pathways
- Flavone and flavonol biosynthesis (map00944)
- Biosynthesis of secondary metabolites (map01110)

Enzymes
- quercetin 3-O-methyltransferase (EC 2.1.1.76)

Orthologs
- flavonol 3-O-methyltransferase (K05279)

Comment
- quercetin 3-O-methyltransferase

Cross-references
- RHEA: 17676
